Proposed signaling pathway of Tat-induced nuclear localization of ZO-1 in human brain endothelial cells
HIV-1 Tat Triggers Nuclear Localization of ZO-1 via Rho Signaling and cAMP Response Element-Binding Protein Activation. Yu Zhong, et al. J Neurosci. 2012 Jan 4;32(1):143-150. PMC3566645, Figure 7

The proposed signaling pathway of Tat-induced nuclear localization of ZO-1 in human brain endothelial cells. HIV-1 protein Tat activates RhoA and downstream ROCK kinase, leading to phosphorylation of MLC, which then can mediate cross-linking F-actin into stress fibers and influence nuclear ZO-1 translocation. Stimulation of the Rho pathway results in phosphorylation of CREB, a transcriptional activator of ZO-1. In addition, exposure to HIV-1 or Tat protein stimulates MMPs and proteasome, which are responsible for degradation of TJ proteins, including ZO-1 (). Nuclear translocation may protect this pool of ZO-1 against proteolytic degradation, whereas the membrane pool remains vulnerable to MMP and proteasome proteolysis. Because membrane ZO-1 is the major form of this TJ protein, its decrease results in diminished levels of total ZO-1. In addition to stimulation of CREB phosphorylation by the Rho signaling, CREB also influences activation of MLC, indicating a close crosstalk between these two signaling pathways.

Candidate Homo sapiens genes, from OCR of the figure and alias matching: PPP1R12A, RASA1, CREB3L4, CREB3L2, ATF2, SLC2A4RG, ACTG2, ACTB, CREB1, TJP1, CREB3, ACTG1, ACTA1, CREM, ROCK1, RHOA, CREB3L1, ATF1, CREB3L3, MLC1, ACTA2, ROCK2, ACTC1, CREB5
